MNXR201117: reaction in the MetaNetX namespace

Reaction: diphosphate (MNXM11) + (-)-alpha-cedrene (MNXM1364624) = (2Z,6Z)-farnesyl diphosphate (MNXM732546)
Mass and charge balanced.

The same reaction in each source database:
- Rhea 68540: (2Z,6Z)-farnesyl diphosphate = (-)-alpha-cedrene + diphosphate
